uracil degradation II (oxidative) (MetaCyc pathway; reactions matched in BKMS-react)

- uracil/thymine dehydrogenase (EC 1.17.99.4): uracil + H2O + acceptor = barbiturate + reduced acceptor
   note: natural substrates, generic
   ids: KEGG R00976; MetaCyc URACIL-DEHYDROGENASE-RXN; BRENDA BR29372
- barbiturase (EC 3.5.2.1): barbiturate + H2O = 3-oxo-3-ureidopropanoate
   note: natural substrates
   ids: KEGG R02139; MetaCyc BARBITURASE-RXN; BRENDA BR22716
- N-malonylurea hydrolase (EC 3.5.1.95): 3-oxo-3-ureidopropanoate + H2O = malonate + urea
   note: natural substrates
   ids: KEGG R07629; MetaCyc 3.5.1.95-RXN; BRENDA BR48701
Gene names in square brackets are Swiss-Prot proteins with that EC number.